alpha-2,8-linked polymer of sialic acid (Homo sapiens): relations recorded in HumanCyc
The pairs below are inferred automatically from reactions and complexes. Any citations are for those, not for the pair itself.

alpha-2,8-linked polymer of sialic acid is used to produce Polysialic acid acetylated at O-7; coenzyme A(4-).
alpha-2,8-linked polymer of sialic acid reacts with acetyl-CoA(4-).